MNXR203499: reaction in the MetaNetX namespace

Reaction: acetyl-CoA (MNXM1104266) + L-Phenylalanyl-tRNA(Phe) (MNXM741195) = N-acetyl-L-phenylalanyl-tRNA(Phe) (MNXM1563490) + CoA (MNXM727276)
Not balanced or not checked.
Compounds:
- acetyl-CoA (MNXM1104266; chebi:57288), C23H34N7O17P3S, charge -4, SMILES CC(=O)SCCNC(=O)CCNC(=O)[C@H](O)C(C)(C)COP(=O)([O-])OP(=O)([O-])OC[C@H]1O[C@@H](N2C=NC3=C2N=CN=C3N)[C@H](O)[C@@H]1OP(=O)([O-])[O-]
- L-Phenylalanyl-tRNA(Phe) (MNXM741195; biggM:phetrna), C19H21N6O4*, charge 0, SMILES [*]CC1OC(N2C=NC3=C2N=CN=C3N)C(OC(=O)C(N)CC2=CC=CC=C2)C1O
- N-acetyl-L-phenylalanyl-tRNA(Phe) (MNXM1563490; rheaG:19807)
- CoA (MNXM727276; chebi:57287), C21H32N7O16P3S, charge -4, SMILES CC(C)(COP(=O)([O-])OP(=O)([O-])OC[C@H]1O[C@@H](N2C=NC3=C2N=CN=C3N)[C@H](O)[C@@H]1OP(=O)([O-])[O-])[C@@H](O)C(=O)NCCC(=O)NCCS

The same reaction in each source database:
- Rhea 82079: L-phenylalanyl-tRNA(Phe) + acetyl-CoA = N-acetyl-L-phenylalanyl-tRNA(Phe) + CoA
